A drug group

Class:
- Cardiovascular agent

This drug group is Carbonic anhydrase inhibitor.
KEGG drug group DG01534

Members:
- Acetazolamide
- D00218  Acetazolamide (JP19/USP/INN)  <JP/US>
- D01196  Acetazolamide sodium (JAN)  <JP/US>
- D00518  Dichlorphenamide (USP); Diclofenamide (JAN/INN)  <US>
- Dorzolamide
- D07871  Dorzolamide (INN)
- D00653  Dorzolamide hydrochloride (JP19/USP)  <JP/US>
- D00652  Brinzolamide (JAN/USP/INN)  <JP/US>
- D00655  Methazolamide (JAN/USP/INN)  <US>
- D01822  Clofenamide (JAN/INN)
- D02441  Ethoxzolamide
- D03845  Sezolamide hydrochloride (USAN)
